Small peptides encoded by circRNAs and lncRNAs regulate tumor invasion, metastasis, and proliferation
Emerging role of tumor-related functional peptides encoded by lncRNA and circRNA. Pan Wu, et al. Mol Cancer. 2020;19:22. PMC6998289, F2

Small peptides encoded by circRNAs and lncRNAs regulate tumor invasion, metastasis, and proliferation. aCircPPP1R12A encodes circPPP1R12A-73aa, which activates the Hippo-YAP signaling pathway. b The lncRNA HOXB-AS3 encodes the HOXB-AS3 peptide, which competitively binds hnRNP A1 and antagonizes hnRNP A1-mediated PKM splicing regulation. cCircLgr4 encodes circLgr4-peptide, which interacts with LGR4 and activates the LGR4-Wnt signaling pathway. dCircβ-catenin encodes β-catenin-370aa, which antagonizes GSK3β-induced β-catenin phosphorylation and ubiquitination/degradation, stabilizes full-length β-catenin, and activates the Wnt pathway. eLINC01420 encodes nobody, which binds EDC4 to regulate mRNA degradation. LINC01420 may promote nasopharyngeal carcinoma invasion and metastasis via this pathway

Text mining of the figure suggests these Homo sapiens genes: HOXB-AS3, HNRNPA1, GSK3B, EDC4, DCP2, LGR4, CTNNB1
